Variant: PDE8B mutation
KEGG variant 8622v1, Homo sapiens
Type: 
Gene: PDE8B  high affinity cAMP-specific and IBMX-insensitive 3',5'-cyclic phosphodiesterase 8B isoform 1

## Variations
* mutation H305P; ClinVar: 6390; dbSNP: rs121918360

## Networks
* CRH-ACTH-cortisol signaling (nt06310)
* Cushing syndrome (nt06360)

## Diseases
* Pigmented micronodular adrenocortical disease (H00260)
* Cushing syndrome (H01431)
* Bilateral macronodular adrenal hyperplasia (H02049)

## References
* Bonnet-Serrano F and Bertherat J. Genetics of tumors of the adrenal cortex. Endocr Relat Cancer 25:R131-R152 (2018) doi:10.1530/ERC-17-0361
* Horvath A et al. Mutation in PDE8B, a cyclic AMP-specific phosphodiesterase in adrenal hyperplasia. N Engl J Med 358:750-2 (2008) doi:10.1056/NEJMc0706182
